Iron acquisition in Vibrio

Functional roles, each with the reactions it catalyses.

Isochorismate synthase (EC 5.4.4.2) of siderophore biosynthesis
  Chorismate <=> Isochorismate (rxn01258)
Isochorismatase (EC 3.3.2.1) [enterobactin] siderophore
  H2O + Isochorismate => Pyruvate + 2,3-Dihydroxy-2,3-dihydrobenzoate (rxn02177)
2,3-dihydro-2,3-dihydroxybenzoate dehydrogenase (EC 1.3.1.28) [enterobactin] siderophore
  NAD + 2,3-Dihydroxy-2,3-dihydrobenzoate => NADH + H+ + 2,3-Dihydroxybenzoate (rxn01094)
2,3-dihydroxybenzoate-AMP ligase (EC 2.7.7.58) [enterobactin] siderophore
  ATP + H+ + 2,3-Dihydroxybenzoate <=> PPi + (2,3-Dihydroxybenzoyl)adenylate (rxn01093)
Similar to coproporphyrinogen III oxidase, oxygen-independent (EC 1.3.99.22)
  2 S-Adenosyl-L-methionine + CoproporphyrinogenIII <=> 2 CO2 + 2 L-Methionine + ProtoporphyrinogenIX + 2 5'-Deoxyadenosine (rxn04704)
Ferric hydroxamate ABC transporter (TC 3.A.1.14.3), ATP-binding protein FhuC
  H2O [inside] + ATP [inside] + Ferrichrome [outside] => ADP [inside] + Phosphate [inside] + H+ [inside] + Ferrichrome [inside] (rxn05188)
Ferric hydroxamate ABC transporter (TC 3.A.1.14.3), periplasmic substrate binding protein FhuD
  H2O [inside] + ATP [inside] + Ferrichrome [outside] => ADP [inside] + Phosphate [inside] + H+ [inside] + Ferrichrome [inside] (rxn05188)
Ferric hydroxamate ABC transporter (TC 3.A.1.14.3), permease component FhuB
  H2O [inside] + ATP [inside] + Ferrichrome [outside] => ADP [inside] + Phosphate [inside] + H+ [inside] + Ferrichrome [inside] (rxn05188)
Ferrous iron transport protein B
  H2O [inside] + ATP [inside] + Fe+2 [outside] => ADP [inside] + Phosphate [inside] + H+ [inside] + Fe+2 [inside] (rxn05555)

Class: Virulence > Iron Scavenging Mechanisms